chloride channel Ka
KEGG ortholog K05017
Symbol: CLCNKA

Diseases
- Bartter syndrome (H00239)

Functional classification
- KEGG Orthology (KO) > Brite Hierarchies > Protein families: signaling and cellular processes > Ion channels
- Ion channels > Chloride channels > Chloride channel (CLC)

Genes in model organisms
- Homo sapiens (human): CLCNKA
- Mus musculus (house mouse): Clcnka
- Rattus norvegicus (rat): Clcnka
- Danio rerio (zebrafish): clcnk

Cross-references
- GO: 0005247
- TC: 2.A.49.2.4

References
- Kieferle S et al. Two highly homologous members of the ClC chloride channel family in both rat and human kidney. Proc Natl Acad Sci U S A 91:6943-7 (1994) PMID:8041726
